Organism: Homo sapiens
Source: PhosphoSitePlus regulatory sites

Modified sites with a known effect (3):
- T531 phosphorylation: DVHTALStPGSGQLP | domain DUF3498 | function: ubiquitination; phosphorylation | process: cell cycle regulation; carcinogenesis, inhibited; chromatin organization, altered; cytoskeletal reorganization | protein binding: PLK1 (induced) | note: inhibitrs CDC20 ubiquitination, induces PLK1, TTK phosphorylation | PMID 34775484
- T546 phosphorylation: GTNDLAStPGSGSSS | domain DUF3498 | function: ubiquitination; phosphorylation | process: cell cycle regulation; carcinogenesis, inhibited; chromatin organization, altered; cytoskeletal reorganization | protein binding: PLK1 (induced) | note: inhibitrs CDC20 ubiquitination, induces PLK1, TTK phosphorylation | PMID 34775484
- S728 phosphorylation: PSPARSSsYSEANEP | domain DUF3498 | function: molecular association, regulation | process: apoptosis, induced; transcription, altered | protein binding: 14-3-3 beta (induced); ASK1 (induced); RIPK1 (induced); TRAF2 (induced) | PMID 17389591

Protein: DAB2IP (DAB2 interacting protein)
Protein type: GAP; GAP, Ras; Tumor suppressor
UniProt: Q5VWQ8-2
